Transcriptional and post-translational regulation of MITF-M expression and activity (part 1 of 2)

Organism: Homo sapiens
Source: Reactome R-HSA-9856649

Melanocytes, neurons and glia all arise from precursor cells derived from neural crest cells. Cells that will give rise to neurons and glia migrate away from the neural crest earlier and in a ventral pattern, while cells that will give rise to melanocytes leave the neural crest later and migrate dorsolaterally. Nevertheless, melanocytes can also arise in an alternate pathway from dual Schwann cell/melanocyte precursors or by dedifferentiation from Schwann cells, a derivative of the glial lineage (reviewed in Mort et al, 2015). MITF-M is a key regulator of melanocyte development, and its expression distinguishes the melanocyte fate from that of glial and neural cells. MITF-M expression is repressed in precursors through the activity of FOXD3 and SOX2. Depending on the species, these transcription factors may either bind directly to elements in the MITF-M promoter to repress transcription, or may act independently of DNA binding by disrupting protein-protein interactions that promote transcriptional activity (Nitzan et al, 2013a,b; Curran et al, 2009, 2010; Adameyko et al, 2012; reviewed in Mort et al, 2015; White and Zon, 2008; Goding and Arnheiter, 2019). FOXD3 and SOX2 expression, in turn, are regulated by a cascade of other transcription factors, including ZIC1, PAX3, SNAIL2 and SOX9 (reviewed in Mort et al, 2015; Goding and Arnheiter, 2019).
Relief of FOXD3 mediated repression may depend in part on HDAC1, as well as on down regulation of SNAIL2 (Ignatius et al, 2008; Greenhill et al, 2011; Nitzan et al, 2013a, b). MITF-M expression in unpigmented but committed melanoblasts depends on PAX3 and SOX10 binding at the promoter as well as on WNT, EDNRB and KIT signaling (reviewed in Mort et al, 2015; White and Zon, 2008; Goding and Arnheiter, 2019). Initial expression of MITF-M also contributes to downregulation of FOXD3 and SOX2 establishing a positive feedback loop that reinforces commitment to the melanocyte fate (reviewed in Mort et al, 2015; Goding and Arnheiter, 2019).
In addition to transcriptional regulation, MITF-M activity is also controlled by post translational modifications, although the significance of these modifications is not always clear. SUMOylation, ubiquitination and phosphorylation downstream of MAPK, WNT and AKT signaling can all impact the stability, localization or activity of MITF-M (reviewed in Goding and Arnheiter, 2019), and acetylation regulates the occupancy of target promoters, decreasing occupancy at differentiation-specific promoters (Louphrasitthiphol et al, 2020, 2023).
References, PMID: 23615280, 23858437, 25670789, 20460180, 31123060, 19527705, 18786412, 21909283, 37770430, 22186729, 18068699, 32531202

Part of: MITF-M-regulated melanocyte development

Steps, following the curated links (steps without a link are placed after those that make their inputs), 37 in all:

Step 1: SOX10 and PAX3 bind the MITF promoter
Reaction: MITF gene + PAX3 + SOX10 → SOX10:PAX3:MITF gene
Takes place in: nucleoplasm
SOX10 and PAX3 bind directly to cognate elements in the proximal MITF-M promoter to synergistically stimulate its transcription (Zhang et al, 2012; Potterf et al, 2000; Bondurand et al, 2000; Watanabe et al, 1998; reviewed in Mort, 2015; White and Ton, 2008; Goding and Arnheiter, 2019).
PAX3 is a DNA-binding transcription factor with roles in neural development and myogenesis that is expressed in the neural tube prior to neural crest migration (reviewed in Monsoro-Burq, 2015). PAX3 contains a homeobox domain and a paired domain that bind to consensus sequences ATTAAT and GGAAC, respectively (Chalepakis et al, 1994a,b). Consensus binding sites for PAX3 containing these elements have been identified in the promoter of the MITF gene (Watanabe et al, 1998; reviewed in Goding and Arnheiter, 2019).
SOX10 is a member of the sex-determining factor (SRY)-like, high mobility group family of transcription factors that are involved in cell lineage pathways (Schock and LaBonne, 2020). SOX10 is expressed in early migrating neural crest cells, some of which go on to develop into melanoblasts and melanocytes (Herbarth et al 1998; Pusch et al 1998; reviewed in Mort et al, 2015; White and Zon, 2008). SOX10 binding sites have been identified in the proximal and distal regions of the MITF promoter. These sites stimulate expression of reporter genes in vitro, are bound by SOX10 as assessed by electrophoretic mobility shift assays, and drive in vivo expression in mice (Bondurand et al, 2000; Potterf et al, 2000; Zhang et al, 2012; reviewed in Goding and Arnheiter, 2019).
SOX10 transcription factor activity is regulated by SUMOylation, and SOX10 has been shown to be sumoylated at lysine 55 in a UBE2I (also known as UBC9)-dependent manner (Girard et al, 2006; Taylor and La Bonne, 2005; Han et al, 2018). MAPK1-dependent phosphorylation of SOX10 at residues T240 and T244 interferes with the interaction of SOX10 with UBE2I and inhibits SOX10 transcription factor activity at the MITF promoter (Han et al, 2018). A direct transcriptional activation role for SOX10 K55 sumoylation at the MITF promoter has not been shown, however.
Where:
  SOX10:PAX3:MITF gene = complex of MITF gene, PAX3, SOX10
References, PMID: 10982026, 26410165, 9500554, 16256735, 25670789, 31123060, 16494873, 9760192, 7809114, 21965087, 29295999, 10942418, 8065927, 9560246, 33424631, 18786412
Leads to: step 3

Step 2: p-S133-CREB1 binds MITF promoter
Reaction: MITF gene + p-S133-CREB1 → p-S133-CREB1:MITF gene
Takes place in: nucleoplasm
Activators (+): MSH:Melanocortin receptors [plasma membrane]
Alpha-melanocyte-stimulating hormone (alpha MSH) stimulates transcription of MITF in developing melanocytes and in melanoma cells by promoting the cAMP-dependent phosphorylation of CREB1 and serine 133. Phosphorylated CREB1 binds to a CRE element in the MITF-M promoter as assessed by electrophoretic mobility shift assay and stimulates transcription of MITF (Bertolotto et al,1998; Price et al, 1998). CREB-stimulated transcriptional activation of the MITF-M promoter is also dependent on the upstream SOX10 binding site (Huber et al, 2003).
Where:
  p-S133-CREB1: with O-phospho-L-serine at 133
  p-S133-CREB1:MITF gene = complex of MITF gene, p-S133-CREB1
  MSH:Melanocortin receptors = complex of Melanocortin receptors, Melanocyte stimulating hormone
  Melanocortin receptors = any of MC1R, MC3R(1-323), MC4R, MC5R
  Melanocyte stimulating hormone = any of POMC(138-150), POMC(217-234), POMC(77-87)
References, PMID: 9830058, 12944398, 9700169
Leads to: step 3

Step 3: MITF gene expression
Reaction: MITF gene → MITF-M
Takes place in: nucleoplasm
Activators (+): EDN1, EDN3:EDNRB [plasma membrane] | LEF1:CTNNB1:MITF-M:MITF gene (active unit: LEF1;CTNNB1:MITF-M) | p-S133-CREB1:MITF gene (active unit: p-S133-CREB1) | SOX10:PAX3:MITF gene (active unit: SOX10, PAX3)
Negative regulators: SOX2:MITF gene (active unit: SOX2) | PAX3:FOXD3 | AXL3:MITF gene (active unit: ALX3)
MITF (Melanocyte inducing factor, also known as microphthalmia-associated transcription factor) is a key regulator of melanocyte biology. Melanocytes are specialized cells that contain melanosomes, organelles required for the synthesis of melanin (reviewed in Goding and Arnheiter, 2019). MITF is a critical determiner of melanocyte cell fate and controls expression of many of the genes involved in melanin biosynthesis, such as TYR, TYRP1 and DCT, as well as genes involved in cell adhesion and intracellular trafficking (which is required for melanosome transport, among other things) (Cheli et al, 2010; Ullrich et al, 1995; Chiaverini et al, 2008; Alves et al, 2017; Dilshat et al, 2021; reviewed in Goding and Arnheiter, 2019; Mort et al, 2015; White and Zon, 2008).
MITF expression is itself tightly regulated in a cell- and developmental stage specific manner. Melanocytes are derived from a multipotent precursor in the neural crest that can assume both a Schwann cell/glial cell fate and a melanocyte fate (reviewed in Mort et al, 2015; White and Zon, 2008). Cells destined to become melanocytes arise from neural crest cells along the entire vertebrate axis and migrate in the trunk region dorsolaterally from the neural crest through the dermis during development. Melanocytes can also arise from glial/Schwann cell precursors that migrate earlier in a ventral pattern. MITF expression is repressed in the multipotent precursor by a number of factors including SOX2, SOX9 and FOXD3 (Thomas and Erickson, 2009; Nitzan et al, 2013 a,b; Adameyko et al, 2012) and upregulated as cells undergo melanocyte fate determination through the action of transcription factors such as PAX3 and SOX10 (Bondurand et al, 2000; Potterf et al, 2000; reviewed in Goding and Arnheiter, 2019; Mort et al, 2015). Signaling through EDNRB and KIT are also required for melanocyte development and maintenance and for the expression of MITF (Aoki et al, 2005).
Where:
  SOX2:MITF gene = complex of MITF gene, SOX2
  EDN1, EDN3:EDNRB = complex of EDN1, EDN3, EDNRB
  EDN1, EDN3 = any of EDN1, EDN3(97-117)
  PAX3:FOXD3 = complex of FOXD3, PAX3
  LEF1:CTNNB1:MITF-M:MITF gene = complex of MITF gene, LEF1;CTNNB1:MITF-M
  LEF1;CTNNB1:MITF-M = complex of LEF1, MITF-M, CTNNB1
  AXL3:MITF gene = complex of MITF gene, ALX3
References, PMID: 23615280, 23858437, 10982026, 25670789, 18281284, 31123060, 34003523, 19995375, 10942418, 19403660, 27939378, 26301891, 15768389, 18786412, 22186729
Leads to: step 5, step 4, step 13, step 11, step 9, step 16, step 15, step 19

Step 4: LEF1, CTNNB1 and MITF-M bind the MITF promoter
Reaction: MITF gene + LEF1 + MITF-M + CTNNB1 → LEF1:CTNNB1:MITF-M:MITF gene
Takes place in: nucleoplasm
Activators (+): N4GlycoAsn-PalmS WNT3A [extracellular region]
WNT3A and WNT1 promote melanocyte lineage development, expansion of melanocytes from neural crest cells and expression of the melanocyte-specific isoform of MITF (Ikeya et al, 1997; Dorsky et al, 1998; Dunn et al, 2005; Takeda et al, 2000). In response to WNT3A, LEF1 and CTNNB1 (beta catenin) bind to 3 LEF1 elements in the M-promoter of MITF to drive expression, as assessed by EMSA, ChIP and reporter gene assays. Mutation of the LEF1 binding site abolishes both the interaction of LEF1 with the promoter and the activation of MITF-M expression (Takeda et al, 2000; Dorsky et al, 2000; Widlund et al, 2002).
MITF protein has been shown to interact with LEF1 by co-immunoprecipitation, and MITF-M stimulates its own expression in a manner that is independent of its DNA binding (Saito et al, 2002, Wang et al 2018). MITF also interacts directly with CTNNB1 (beta-catenin) at MITF-dependent promoters and may redirect CTNNB1 away from canonical WNT transcriptional targets during melanocyte development and melanoma progression (Schepsky et al, 2006).
MITF-responsive transcription is dose-dependent, with MITF-M synergizing with LEF1 at lower concentrations to stimulate its own transcription, but inhibiting expression at higher doses.
WNT-, beta-catenin- and LEF1-driven MITF expression is also seen in melanoma cell lines, where MITF contributes to proliferation and survival (Widlund et al, 2002).
Where:
  N4GlycoAsn-PalmS WNT3A: with N4-glycosyl-L-asparagine, O-palmitoleyl-L-serine at 209
References, PMID: 12235125, 29531335, 15892713, 12048204, 9353119, 17000761, 10652270, 10747853
Leads to: step 3

Step 5: MAPK1-dependent phosphorylation of MITF-M
Reaction: MITF-M + ATP → ADP + p-S73 MITF-M
Takes place in: nucleoplasm
Enzyme or catalyst: p-T185,Y187 MAPK1 dimer [cytosol], protein serine/threonine kinase activity (EC 2.7.11.-)
Activators (+): p-KIT complex [plasma membrane]
MITF-M is phosphorylated by MAPK1 (also known as ERK2) in response to signaling through KITLG-KIT (Wu et al, 2000). S73 phosphorylation has been suggested to increase the transcription factor activity of MITF-M and promote its interaction with EP300/CBP (Price et al, 1998, Xu et al, 2000). In contrast, other studies have not reported increased interaction with EP300 upon S73 phosphorylation (Sato et al, 1997). S73 phosphorylation primes MITF-M for subsequent phosphorylation by GSK3B at S69, targeting it for nuclear export (Ngeow et al, 2018, reviewed in Goding and Arnheiter, 2019). This has led to a model where signaling through SCF-KIT leads to an S73-dependent increase in MITF-M signaling followed by subsequent downregulation by virtue of nuclear export and/or degradation (reviewed in Goding and Arnheiter, 2019).
KITLG-KIT signaling is implicated in melanocyte differentiation and survival during development. Mutations in the W locus in mouse, where KIT is located, are characterized by macrocytic anemia, lack of hair pigmentation and sterility, and mutations in this region or in the KIT ligand affect proliferation and migration of cell during early embryogenesis (Chabot et al, 1988; Copeland et al, 1990; Geissler et al, 1998). KIT is expressed in melanoblast precursors and contributes to their survival and migration. Consistent with this, KIT mutants do not develop the normal number of melanocytes (Wehrle-Haller and Weston, 1995; Wehrle-Haller et al, 2001; Tabone-Eglinger et al, 2012; Kunisada et al, 1998; reviewed in White and Zon, 2008).
Expression of KIT and MITF appear to be interconnected during embryogenesis in a manner that is not totally elucidated. Although the initial expression of MITF does not appear to depend on activated KIT signaling, KIT signaling does increase the transcriptional activity of MITF, and contributes to the expression of some MITF-M target genes (Hou et al, 2000; Price et al, 1998, Wu et al, 2000, Hemesath et al, 1998). Similarly, MITF expression has been shown to upregulate KIT expression in some systems (Tsujimura et al, 1996; Opdecamp et al, 1997; reviewed in Hou and Pavan, 2008).
Where:
  p-S73 MITF-M: with O-phospho-L-serine at 73
  p-T185,Y187 MAPK1 dimer = complex of 2 p-T185,Y187-MAPK1
  p-T185,Y187-MAPK1: with O-phospho-L-threonine at 185, O4'-phospho-L-tyrosine at 187
  p-KIT complex = complex of 2 p-7Y-KIT, sSCF dimer
  p-7Y-KIT: with O4'-phospho-L-tyrosine at 568, O4'-phospho-L-tyrosine at 570, O4'-phospho-L-tyrosine at 703, O4'-phospho-L-tyrosine at 721, O4'-phospho-L-tyrosine at 730, O4'-phospho-L-tyrosine at 823, O4'-phospho-L-tyrosine at 936
  sSCF dimer = complex of 2 sSCF (KITLG)
References, PMID: 11401406, 9440696, 10694430, 31123060, 9199364, 2457811, 7536655, 8695840, 9660747, 1698554, 11076759, 10673502, 22637532, 9223672, 2458842, 18786412, 19002157, 30150413, 9655813
Leads to: step 6

Step 6: GSK3B phosphorylates p-S73 MITF-M at residue S69
Reaction: p-S73 MITF-M + ATP → p-S69, S73 MITF-M + ADP
Takes place in: nucleoplasm
Enzyme or catalyst: GSK3B, protein serine/threonine kinase activity (EC 2.7.11.-)
MAPK-dependent phosphorylation of MITF-M at serine 73 is a priming event for subsequent phosphorylation by GSK3B at serine 69. Phosphorylation at serine 69 in turn targets MITF-M for XPO1 (also known as CRM1)-based nuclear export, limiting the transcription factor activity of MITF-M (Hemesath et al, 1998; Ngeow et al, 2018; reviewed in Goding and Arnheiter, 2019). Expression of a plasmid encoding MITFA S69A, but not the phosphomimetic S69E, rescues melanophore development in mitfa-null nacre zebrafish embryos, highlighting the critical role of phosphorylation at this site for melanocyte development (Ngeow et al, 2018).
Where:
  p-S69, S73 MITF-M: with O-phospho-L-serine at 73, O-phospho-L-serine at 69
References, PMID: 9440696, 10673502, 31123060, 30150413
Leads to: step 7

Step 7: XPO1 binds p-S69,73 MITF-M
Reaction: p-S69, S73 MITF-M + XPO1 → p-S69,73 MITF-M:XPO1
Takes place in: nucleoplasm
GSK3B-dependent phosphorylation of MITF-M at residue S69 promotes its interaction with the nuclear export factor XPO1, also known as CRM1 (Ngeow et al, 2018). Nuclear export of MITF-M is dependent on the nuclear export sequence MxMLxM located at residues 74-80. Mutation of this site abrogates nuclear export of an MITF-M reporter in response to MAPK activation by TPA (12-O-tetradecanoylphorbol-13 acetate), supporting a model where sequential phosphorylations by MAPK1 and GSK3B at MITF-M serine residues S73 and S69 promote XPO1-dependent relocation of MITF-M to the cytosol (Ngeow et al, 2018; reviewed in Goding and Arnheiter, 2019).
MITF-M has also been shown to interact with other nuclear pore export factors including KPNA1, KPNB1, KPNA4, NUP50, NUP153, NPM1, NOP14, TNPO1 and XPO5, reflecting regulation of MITF localization and/or a tethering of MITF transcription factor activity with RNA export (Laurette et al, 2015).
Where:
  p-S69,73 MITF-M:XPO1 = complex of p-S69, S73 MITF-M, XPO1
References, PMID: 31123060, 25803486, 30150413
Leads to: step 8

Step 8: XPO1-dependent export of p-S69,S73 MITF-M
Reaction: p-S69,73 MITF-M:XPO1 [nucleoplasm] → XPO1 [cytosol] + p-S69, S73 MITF-M [cytosol]
After binding XPO1 (CRM1), MITF-M is exported to the cytosol (Ngeow et al, 2018). In addition to XPO1, MITF-M also interacts with numerous other proteins invovled in nuclear export, as assessed by TAP tagging and mass spectrometry studies (Laurette et al, 2015).
References, PMID: 25803486, 30150413

Step 9: MITF-M binds CREBBP,EP300
Reaction: MITF-M + CBP/p300 → MITF-M:CREBBP,EP300
Takes place in: nucleoplasm
MITF-M interacts with CREBBP and EP300 to activate expression at target genes (Sato et al, 1997; Brown et al, 2023 a,b). Interaction is mediated by two transactivation domains (TAD) in MITF-M, one at the N-terminal and one in the disordered C-terminal region ((Sato et al, 1997; Brown et al, 2023 a,b). Both regions of MITF-M interact with the TAZ1 and TAZ2 domains of the histone acetyltransferases (Brown et al, 2023 a,b). Some studies have shown that the interaction between MITF and CREBBP and EP300 is enhanced by MAPK1-dependent phosphorylation of MITF-M at serine 73, however other studies have not reproduced this effect (Price et al, 1998; Xu et al, 2000; Sato et al, 1997)
Where:
  CBP/p300 = any of CREBBP, EP300
  MITF-M:CREBBP,EP300 = complex of MITF-M, CBP/p300
References, PMID: 9660747, 10673502, 9223672, 37752231, 37353163
Leads to: step 10

Step 10: CREBBP, EP300 acetylate MITF-M
Reaction: Ac-CoA + MITF-M:CREBBP,EP300 → Ac-K206 MITF-M:CREBBP,EP300 + CoA
Takes place in: nucleoplasm
Enzyme or catalyst: MITF-M:CREBBP,EP300, histone acetyltransferase activity (active unit: CBP/p300) (EC 2.3.1.48)
MITF-M is acteylated on lysine 206 by CREBBP or EP300. Acetylation decreases the DNA-binding affinity at MITF-M target sites genome-wide, with a more pronounced decrease at differentiation-specific CATGTG motifs relative to canonical CACGTG elements. In this way, acetylation may contribute to the regulation of differentiation by titrating MITF-M away from differentiation-specific target genes (Louphrasitthiphol et al, 2023).
MAPK-dependent phosphorylation of MITF has been shown to promote the recruitment of CREBBP/EP300 (Price et al, 1998). In a study unrelated to MITF, MAPK signaling was shown to promote the phosphorylation of CREBBP/EP300, increasing its histone acetyltransferase activity (Chen et al, 2007). These studies suggest a possible link between proliferative MAPK signaling and a decrease in MITF-dependent differentiation-specific gene expression. Consistent with this, the acetylation mimetic mutation K206Q has been identified in families with Waardenburg syndrome Type 2, displaying defects in pigmentation and hearing (Leger et al, 2012).
Where:
  Ac-CoA = acetyl-CoA(4-)
  Ac-K206 MITF-M:CREBBP,EP300 = complex of Ac-K206 MITF-M, CBP/p300
  Ac-K206 MITF-M: with N6-acetyl-L-lysine at 206
  CoA = coenzyme A(4-)
References, PMID: 9660747, 22258527, 37770430, 17623675

Step 11: RPS6KA1-dependent phosphorylation of MITF-M
Reaction: MITF-M + ATP → ADP + p-S409 MITF-M
Takes place in: nucleoplasm
Enzyme or catalyst: p-S221,T359,S363,S380,T573,S732-RPS6KA1, protein serine/threonine kinase activity (EC 2.7.11.-)
Activators (+): p-KIT complex [plasma membrane]
MITF-M is phosphorylated by RPS6KA1 (also known as RSK1) at serine S409 downstream of activated SCF-KIT signaling during development (Wu et al, 2000). S409 phosphorylation primes MITF-M for subsequent phosphorylation by GSK3B at serine residues S397, S401 and S405 in the C-terminus, modifications that are associated with degradation of the protein (Ploper et al, 2015, reviewed in Goding and Arnheiter, 2019). Phosphorylation at this site may also affect transcription factor activity of the protein: phosphorylation of MITF-A(-) at S510 (equivalent to S409 of MITF-M (+)) enhances its binding to TP53, leading to increased expression of CDKN1A, while unphosphorylated MITF-A (-) protein elevates TYR gene expression (Wang et al, 2016).
The relationship between MITF and KITLG-KIT during melanocyte differentiation is not totally clear. Mutations of KIT or its ligand are associated with pigmentation defects and depleted levels of mature melanocytes. KIT signaling appears to contribute to the migration and survival of melanoblasts during development (Wehrle-Haller and Weston, 1995; Wehrle-Haller et al, 2001; Tabone-Eglinger et al, 2012; Kunisada et al, 1998; reviewed in White and Zon, 2008). MITF-M and KIT also appear to reciprocally affect each other's expression: although KIT does not appear to be required for the initial expression of MITF during development, activated KIT signaling increases the transcription factor activity of MITF to a variable extent at different MITF-M target genes (Hou et al, 2000; Price et al, 1998, Wu et al, 2000, Hemesath et al, 1998). Similarly, expression of MITF-M has been shown to increase expression of KIT in some systems (Tsujimura et al, 1996; Opdecamp et al, 1997; reviewed in Hou and Pavan, 2008)
Where:
  p-S409 MITF-M: with O-phospho-L-serine at 409
  p-S221,T359,S363,S380,T573,S732-RPS6KA1: with O-phospho-L-serine at 221, O-phospho-L-threonine at 359, O-phospho-L-serine at 363, O-phospho-L-serine at 380, O-phospho-L-threonine at 573, O-phospho-L-serine at 732
References, PMID: 11401406, 9440696, 31123060, 9199364, 25605940, 7536655, 8695840, 9660747, 11076759, 27702651, 10673502, 22637532, 18786412, 19002157, 9655813
Leads to: step 12

Step 12: GSK3B phosphorylates p-S409 MITF-M at S397, S401 and S405
Reaction: 3 ATP + p-S409 MITF-M → 3 ADP + p-S397,401,405,409 MITF-M
Takes place in: nucleoplasm
Enzyme or catalyst: GSK3B, protein serine/threonine kinase activity (EC 2.7.11.-)
Negative regulators: N4GlycoAsn-PalmS WNT3A [extracellular region]
RPS6KA1-dependent phosphorylation of MITF-M at serine 409 primes the protein for subsequent phosphorylations at three sites in the C-terminal region by GSK3B. Mutation of serine residues at S397, S401 and S405 to alanine increases the stability of MITF-M, suggesting a role for GSK3B in degradation of the protein. Consistent with this, WNT3A treatment, which inactivates GSK3B, increases MITF-M stability and increases its transcription factor activity towards target gene MART1 in the melanoma cell line M308 (Wu et al, 2000; Ploper et al, 2015; reviewed in Goding and Arnheiter, 2019). Note however that this effect may also be the result of WNT3A-dependent abrogation of GSK3B-dependent phosphorylation at S69 and subsequent nuclear export, as described (Ngeow et al, 2018).
Where:
  p-S397,401,405,409 MITF-M: with O-phospho-L-serine at 397, O-phospho-L-serine at 401, O-phospho-L-serine at 405, O-phospho-L-serine at 409
References, PMID: 10673502, 31123060, 25605940, 30150413

Step 13: MARK3 phosphorylates MITF-M on S173
Reaction: 2 ATP + MITF-M → ADP + p-S173 MITF-M
Takes place in: cytosol
Enzyme or catalyst: MARK3, protein serine/threonine kinase activity (EC 2.7.11.-)
Negative regulators: CSF1 dimer [extracellular region] | RANKL trimer [plasma membrane]
MARK3, also known as C-TAK1, phosphorylates cytosolic MITF-M, promoting the interaction of MITF-M with 14-3-3 proteins that function to retain it in the cytosol. MARK3-dependent phosphorylation is inhibited by treatment of cells with CSF (colony stimulating factor) and RANKL (receptor activator of nuclear factor kappa beta ligand), disrupting the interaction with 14-3-3 dimers and promoting nuclear localization of MITF-M (Bornisz et al, 2006). CSF and RANKL are produced by osteoblasts and are required for osteoclast formation (reviewed in Boyle et al, 2003).
Where:
  p-S173 MITF-M: with O-phospho-L-serine at 173
  CSF1 dimer = complex of 2 CSF1
  RANKL trimer = complex of 3 TNFSF11
References, PMID: 12748652, 16822840
Leads to: step 14

Step 14: p-S173 MITF-M binds YWHA dimers
Reaction: p-S173 MITF-M + YWHAB dimer, YWHAE dimer, YWHAG dimer, YWHAH dimer, YWHAZ dimer → p-S173 MITF-M:YWHA dimer
Takes place in: cytosol
MITF-M binds to 14-3-3 proteins in the cytosol, sequestering the transcription factor away from target genes. Binding to 14-3-3 family members depends on residues 141-191 of MITF-M and is enhanced by MARK3 (also known as CTAK1)-dependent phosphorylation at serine 173 (Bronisz et al, 2006). MARK3 binding and phosphorylation and 14-3-3 binding is inhibited in the presence of cytokines CSF (colony stimulating factor) and TNFSF11 (Tumor necrosis factor ligand superfamily member 11; also known as RANKL, receptor activator of nuclear factor-kappa beta ligand), both known to induce osteoclast differentiation (Bronisz et al, 2006 reviewed in Boyle et al, 2003).
Where:
  YWHAB dimer, YWHAE dimer, YWHAG dimer, YWHAH dimer, YWHAZ dimer = any of YWHAB dimer, YWHAE dimer, YWHAG dimer, YWHAH dimer, YWHAZ dimer
  YWHAB dimer = complex of 2 YWHAB
  YWHAE dimer = complex of 2 YWHAE
  YWHAG dimer = complex of 2 YWHAG
  YWHAH dimer = complex of 2 YWHAH
  YWHAZ dimer = complex of 2 YWHAZ
  p-S173 MITF-M:YWHA dimer = complex of p-S173 MITF-M, YWHAB dimer, YWHAE dimer, YWHAG dimer, YWHAH dimer, YWHAZ dimer
References, PMID: 12748652, 16822840

Step 15: UBE2I sumoylates MITF-M
Reaction: MITF-M + 2 SUMO1:C93-UBE2I → 2 UBE2I + monoSUMO1-K182,318 MITF-M
Takes place in: nucleoplasm
Enzyme or catalyst: SUMO1:C93-UBE2I, SUMO transferase activity (active unit: UBE2I)
MITF-M is sumoylated at residues 182 and 316 (Miller et al, 2005; Murakami and Arnheiter, 2005). Sumoylation depends on the E1 heterodimer SAE1:UBA2 and on the E2 UBE2I (also known as UBC9). SUMO transfer to MITF-M may be mediated by UBE2I directly, or may require the activity of an E3 ligase such as PIAS, but the evidence is conflicting (Miller et al, 2005; Murakami and Arnheiter, 2005).
Sumoylation decreases the transcription factor activity of MITF-M at promoters containing multiple MITF-binding sites, but not at those with only a single site (Miller et al, 2005; Murakami and Arnheiter, 2005).
Where:
  SUMO1:C93-UBE2I = complex of SUMO1-C93-UBE2I, UBE2I-G97-SUMO1
  SUMO1-C93-UBE2I: with S-(glycyl)-L-cysteine (Cys-Gly) at 93
  UBE2I-G97-SUMO1: with S-(glycyl)-L-cysteine (Cys-Gly) at 97
  monoSUMO1-K182,318 MITF-M: with sumoylated lysine at 182, sumoylated lysine at 318
References, PMID: 15507434, 16029420
Follows, from another pathway: Transfer of SUMO1 from E1 to UBE2I (UBC9) (in SUMO is transferred from E1 to E2 (UBE2I, UBC9))

Step 16: MITF dimerizes
Reaction: MITF-M + MITF,TFE3,TFEB,TFEC → MITF dimer
Takes place in: nucleoplasm
Based on electrophoretic mobility shift assays conducted with mouse proteins, MITF dimerizes with itself or any of the related MiT family member transcription factors TFE3, TFEB and TFEC (Hemesath et al, 1994; Fisher et al, 1991; Zhao et al, 1993), but not with other BHLH or BHLH-Zip transcription factors. Dimerization appears to be required for DNA binding, and there is some evidence that in the absence of DNA, the transcription factors may form tetrameric complexes (Fisher et al, 1991). DNA is contacted in the major groove by the basic domain of MITF (Hemesath et al, 1994; Pogenberg et al, 2012; reviewed by Goding and Arnheiter, 2019).
TFEC shows more restricted expression than other members of the MiT family, while TFEB, TFE3 and some MITF isoforms are widely expressed (Hemesath et al, 1994; Rehli et al 199; Kuiper et al, 2004). Despite the ability of each of their encoded proteins to form heterodimers with MITF, knockouts of TFE3, TFEB and TFEC do not affect melanocyte development, suggesting that only MITF homodimers are essential for this role (Steingrimsson et al, 2002; reviewed in Hou and Pavan, 2008; Goding and Arnheiter, 2019)
Where:
  MITF,TFE3,TFEB,TFEC = any of MITF, TFE3, TFEB, TFEC
  MITF dimer = complex of MITF-M, MITF,TFE3,TFEB,TFEC
References, PMID: 11930005, 8336698, 15118077, 31123060, 1748288, 19002157, 7958932, 9973413, 23207919
Leads on, in another pathway, to: MITF-M dimer binds GPR143 promoter (in Regulation of MITF-M-dependent genes involved in pigmentation); MITF-M dimer binds the CEACAM1 gene (in Regulation of MITF-M dependent genes involved in invasion); MITF-M binds PXDN gene (in Regulation of MITF-M-dependent genes involved in extracellular matrix, focal adhesion and epithelial-to-mesenchymal transition); MITF-M dimer binds the PLK1 gene (in Regulation of MITF-M-dependent genes involved in cell cycle and proliferation); MITF-M dimer and TFAP2A bind intronic elements in the IRF4 gene (in Regulation of MITF-M-dependent genes involved in pigmentation); MITF-M dimer binds the TRPM1 gene (in Regulation of MITF-M-dependent genes involved in apoptosis); MITF-M binds PXN gene (in Regulation of MITF-M-dependent genes involved in extracellular matrix, focal adhesion and epithelial-to-mesenchymal transition); MITF-M binds the MCM2 gene (in Regulation of MITF-M-dependent genes involved in DNA replication, damage repair and senescence); MITF-M binds the BRCA1 gene (in Regulation of MITF-M-dependent genes involved in DNA replication, damage repair and senescence); MITF-M dimer binds the MIR211 promoter (in Regulation of MITF-M-dependent genes involved in apoptosis); MITF-M binds GXYLT2 gene (in Regulation of MITF-M-dependent genes involved in extracellular matrix, focal adhesion and epithelial-to-mesenchymal transition); MITF-M binds SOX2 gene (in Regulation of MITF-M-dependent genes involved in extracellular matrix, focal adhesion and epithelial-to-mesenchymal transition); MITF-M binds ZEB1 gene (in Regulation of MITF-M-dependent genes involved in extracellular matrix, focal adhesion and epithelial-to-mesenchymal transition); MITF-M dimer binds the BCL2 promoter (in Regulation of MITF-M-dependent genes involved in apoptosis); MITF-M dimer binds the BIRC7 promoter (in Regulation of MITF-M-dependent genes involved in apoptosis); MITF-M dimer binds the CCND1 gene (in Regulation of MITF-M-dependent genes involved in cell cycle and proliferation); MITF-M dimer binds the LIG1 gene (in Regulation of MITF-M-dependent genes involved in DNA replication, damage repair and senescence); MITF-M dimer binds the DICER1 gene (in Regulation of MITF-M-dependent genes involved in apoptosis); MITF-M dimer binds the TBX2 gene (in Regulation of MITF-M-dependent genes involved in cell cycle and proliferation); MITF-M dimer and the SWI/SNF complex bind the TYRP1 promoter (in Regulation of MITF-M-dependent genes involved in pigmentation); MITF-M binds EDIL3 gene (in Regulation of MITF-M-dependent genes involved in extracellular matrix, focal adhesion and epithelial-to-mesenchymal transition); MITF-M binds CDH2 gene (in Regulation of MITF-M-dependent genes involved in extracellular matrix, focal adhesion and epithelial-to-mesenchymal transition); MITF-M dimer binds the MET promoter (in Regulation of MITF-M-dependent genes involved in cell cycle and proliferation); MITF-M dimer binds the CCNB1 gene (in Regulation of MITF-M-dependent genes involved in cell cycle and proliferation); MITF-M dimer binds the BCL2A1 gene (in Regulation of MITF-M-dependent genes involved in apoptosis); MITF-M dimer binds RAB27A gene (in Regulation of MITF-M-dependent genes involved in pigmentation); MITF-M binds SERPINE1 gene (in Regulation of MITF-M-dependent genes involved in extracellular matrix, focal adhesion and epithelial-to-mesenchymal transition); MITF-M dimer binds the CDKN1A promoter (in Regulation of MITF-M-dependent genes involved in cell cycle and proliferation); MITF-M dimer binds the TERT gene (in Regulation of MITF-M-dependent genes involved in DNA replication, damage repair and senescence); MITF-M dimer binds DIAPH1 gene (in Regulation of MITF-M dependent genes involved in invasion); MITF-M dimer binds an intronic element in the PMEL gene (in Regulation of MITF-M-dependent genes involved in pigmentation); MITF-M dimer binds GMPR gene (in Regulation of MITF-M dependent genes involved in invasion); MITF-M dimer binds SIRT1 promoter (in Regulation of MITF-M dependent genes involved in metabolism); MITF-M dimer, SOX10, pS133 CREB1 and CTNNB1:LEF1 bind the DCT promoter (in Regulation of MITF-M-dependent genes involved in pigmentation); MITF-M dimer binds the CDKN2A gene (in Regulation of MITF-M-dependent genes involved in cell cycle and proliferation); MITF-M dimer binds MLANA gene (in Regulation of MITF-M-dependent genes involved in pigmentation); MITF-M dimer binds the CDK2 gene (in Regulation of MITF-M-dependent genes involved in cell cycle and proliferation); MITF-M binds the CDC25B gene (in Regulation of MITF-M-dependent genes involved in cell cycle and proliferation); MITF-M dimer binds MYO5A gene (in Regulation of MITF-M-dependent genes involved in pigmentation); MITF-M binds ITGA2 gene (in Regulation of MITF-M-dependent genes involved in extracellular matrix, focal adhesion and epithelial-to-mesenchymal transition); MITF-M dimer binds the PPARGC1A promoter (in Regulation of MITF-M dependent genes involved in metabolism); MITF-M binds STT3B gene (in Regulation of MITF-M-dependent genes involved in extracellular matrix, focal adhesion and epithelial-to-mesenchymal transition); MITF-M binds CDH1 gene (in Regulation of MITF-M-dependent genes involved in extracellular matrix, focal adhesion and epithelial-to-mesenchymal transition); MITF-M binds the MCM5 gene (in Regulation of MITF-M-dependent genes involved in DNA replication, damage repair and senescence); MITF-M binds the promoters of v-ATPase target genes (in Regulation of MITF-M-dependent genes involved in lysosome biogenesis and autophagy)

Step 17: SIRT1 deacetylates HINT1 dimer
Reaction: 4 NAD + Ac-K21, K30 HINT1 dimer + 4 H2O → HINT1 dimer + 4 NAM + 4 2'-O-acetyl-ADP-ribose
Takes place in: nucleoplasm
Enzyme or catalyst: SIRT1, protein lysine deacetylase activity (EC 2.3.1.286)
HINT1 is a transcriptional repressor protein with tumor suppressive activity that exerts its influence by binding to transcription factors like MITF and CTNNB1 (Lee et al, 2004; Razin et al, 1999; Weiske et al, 2005; Genovese et al, 2009). The ability of HINT1 to bind to MITF and CTNNB1 is modulated by its acetylation state at lysine residues K21 and K30 (Choudhary et al, 2009; Motzik et al, 2017). Deacetylation at these sites by SIRT1 promotes the interaction between MITF and HINT1 and consequently restricts the transcription of MITF-dependent target genes (Jung et al, 2020).
Where:
  Ac-K21, K30 HINT1 dimer = complex of 2 Ac-K21,K30 HINT1
  Ac-K21,K30 HINT1: with N6-acetyl-L-lysine at 21, N6-acetyl-L-lysine at 30
  HINT1 dimer = complex of 2 HINT1
  NAM = nicotinamide
  2'-O-acetyl-ADP-ribose = 2''-O-acetyl-ADP-D-ribose(2-)
References, PMID: 28394346, 22647378, 10567402, 14975237, 32636443, 19608861
Follows, from another pathway: MITF-M-dependent SIRT1 gene expression (in Regulation of MITF-M dependent genes involved in metabolism)
Leads to: step 19, step 18

Step 18: CREBBP acetylates HINT1 dimer
Reaction: HINT1 dimer + 4 Ac-CoA → Ac-K21, K30 HINT1 dimer + 4 CoA
Takes place in: nucleoplasm
Enzyme or catalyst: CREBBP, protein-lysine-acetyltransferase activity (EC 2.3.1.48)
Histidine Triad Nucleotide-binding protein 1 (HINT1) is a tumor suppressor protein that exerts its function in part by binding to and repressing transcription factors such as MITF and CTNNB1 (beta-catenin) (Razin et al, 1999; Lee et al, 2004; Weiske and Huber, 2005; Genovese et al, 2009). Activity of HINT1 is regulated by post-translational modifications, notably acetylation. CREBBP-dependent acetylation of HINT1 at K21 and K30 disrupts the interaction of HINT1 and MITF, liberating MITF to bind and activate its transcriptional targets (Choudhary et al, 2009; Motzik et al, 2017; Jung et al, 2020; reviewed in Goding and Arnheiter 2019).
References, PMID: 28394346, 22647378, 10567402, 31123060, 14975237, 32636443, 16014379, 19608861
Leads to: step 17

Step 19: HINT1 binds MITF-M
Reaction: MITF-M + HINT1 dimer → MITF-M:HINT1 dimer
Takes place in: nucleoplasm
Activators (+): SIRT1
Negative regulators: CREBBP (active unit: CREBBP)
Deacetylation of HINT1 by SIRT1 promotes the interaction of MITF and HINT1, consequently restricting the transcription factor activity of MITF (Jung et al, 2020).
Where:
  MITF-M:HINT1 dimer = complex of MITF-M, HINT1 dimer
References, PMID: 32636443
Leads to: step 22

Step 20: MAPK-dependent phosphorylation of KARS
Reaction: multisynthetase complex + 2 ATP → ADP + KARS-depleted MSC + p-S207 KARS homodimer
Takes place in: cytosol
Enzyme or catalyst: p-ERK dimer, MAP kinase activity (EC 2.7.11.24)
Activators (+): p-KIT complex [plasma membrane]
A link between protein translation levels and MITF signaling is suggested by the role of the Lys tRNA synthetase, KARS (also called LysRS), in regulating MITF transcription factor by modulating the interaction of MITF with its HINT1 repressor protein (reviewed in Goding and Arnheiter, 2019)
KARS is part of a cytosolic complex called the multisynthetase complex (MSC) consisting of an additional 8 other amino-acyl tRNA synthetases and three non-enzymatic proteins (Bandyopadhyay and Deutscher, 1971). Upon KIT stimulation in melanoma cells, the KARS component is phosphorylated in a MAPK-dependent fashion at serine 207 (Razin et al, 1999; Yannay-Cohen et al, 2008; Ofir-Birin et al, 2013). This releases the KARS homodimer from the MSC, increasing the rate at which it synthesizes P(1),P(4)-bis(5'-adenosyl) tetraphosphate(4-) (AP4A) and allowing interaction of the KARS homodimer with MITF (Zamecnik et al, 1966; Razin et al, 1999; Carmi-Levy et al, 2008; Yannay-Cohen et al, 2009). AP4A binds to the MITF repressor HINT1 and disrupts the MITF-HINT1 interaction, relieving repression and allowing activation of MITF-dependent targets (Lee et al, 2004; Carmi-Levy et al, 2008; Yannay-Cohen et al, 2008).
Where:
  multisynthetase complex = complex of AIMP1(1-312), LARS (LARS1), RARS (RARS1), DARS homodimer, EPRS (EPRS1), MARS (MARS1), QARS (QARS1), EEF1E1, IARS (IARS1), AIMP2, KARS homodimer
  DARS homodimer = complex of 2 DARS (DARS1)
  KARS homodimer = complex of 2 KARS (KARS1)
  KARS-depleted MSC = complex of AIMP1(1-312), LARS (LARS1), RARS (RARS1), DARS homodimer, EPRS (EPRS1), MARS (MARS1), QARS (QARS1), EEF1E1, IARS (IARS1), AIMP2
  p-S207 KARS homodimer = complex of 2 p-S207 KARS (KARS1)
  p-S207 KARS (KARS1): with O-phospho-L-serine at 207
  p-ERK dimer = any of phospho-ERK-1 dimer, p-T185,Y187 MAPK1 dimer
  phospho-ERK-1 dimer = complex of 2 p-T202,Y204-MAPK3
  p-T202,Y204-MAPK3: with O-phospho-L-threonine at 202, O4'-phospho-L-tyrosine at 204
References, PMID: 5338216, 10567402, 19524539, 31123060, 14975237, 5572099, 18644867, 23159739
Leads to: step 21

Step 21: p-S207 KARS1 dimer translocates to the nucleus
Reaction: p-S207 KARS homodimer [cytosol] → p-S207 KARS dimer [nucleoplasm]
After KIT- and MAPK-stimulated phosphorylation, KARS dimer translocates to the nucleus (Yannay-Cohen et al, 2009; Ofir-Birin et al, 2013).
Where:
  p-S207 KARS dimer = complex of 2 p-S207 KARS (KARS1)
References, PMID: 19524539, 23159739
Leads to: step 22

Step 22: p-S207 KARS1 dimer binds MITF-M:HINT1 dimer
Reaction: MITF-M:HINT1 dimer + p-S207 KARS dimer → MITF-M:HINT1:p-S207 KARS dimer
Takes place in: nucleoplasm
Phosphorylation of serine 207 of KARS downstream of MAPK signaling promotes a conformational change that releases the lysyl-tRNA synthase from the multisynthetase complex and promotes its nuclear translocation. The conformational change additionally exposes a C-terminal region of KARS that facilitates interaction with MITF (Lee et al, 2004; Yannay-Cohen et al, 2009; Ofir-Birin et al, 2013). Conformational changes and interaction with MITF shift the activity of KARS1 away from tRNA amino-acylation towards synthesis of AP4A (P(1),P(4)-bis(5'-adenosyl) tetraphosphate(4-)). AP4A binds to the HINT1 and dissociates it from MITF, activating MITF-dependent transcription (Yannay-Cohen et al, 2009; Ofir-Birin et al, 2013; Genovese et al, 2012; Carmi-Levy et al, 2008; reviewed in Goding and Arnheiter, 2019).
Where:
  MITF-M:HINT1:p-S207 KARS dimer = complex of MITF-M, HINT1 dimer, p-S207 KARS dimer
References, PMID: 22647378, 19524539, 31123060, 14975237, 18644867, 23159739
Leads to: step 23

Step 23: p-S207 KARS1 dimer synthesizes A(5')p4(5')A
Reaction: H+ + 2 ATP → PPi + A(5')p4(5')A
Takes place in: nucleoplasm
Enzyme or catalyst: MITF-M:HINT1:p-S207 KARS dimer, ATP:ATP adenylyltransferase activity (active unit: p-S207 KARS dimer)
MAPK-dependent phosphorylation at serine 207 stimulates release of the KARS homodimer from the multisynthetase complex and stimulates its rate of synthesis of AP4A (P(1),P(4)-bis(5'-adenosyl) tetraphosphate(4-)) at the expense of tRNA aminoacylation (Zamecik et al, 1996; Ofir-BIrin et al, 2013; Yannay-Cohen et al, 2009). AP4A binds to the MITF repressor protein HINT1 and dissociates it from MITF, activating MITF-dependent signaling (Lee et al, 2004; Carmi-Levy et al, 2008; Yannay-Cohen et al, 2009). In this way, serine phosphorylation of the KARS homodimer promotes a change in function from a role in translation (through aminoacylation) to one in transcription (through increased MITF-dependent gene expression) (Yannay-Cohen et al, 2009; Ofir-Birin et al, 2013; reviewed in Goding and Arnheiter, 2019).
Where:
  A(5')p4(5')A = P(1),P(4)-bis(5'-adenosyl) tetraphosphate(4-)
References, PMID: 5338216, 19524539, 31123060, 14975237, 18644867, 23159739
Leads to: step 24

Step 24: p-S207 KARS displaces HINT1
Reaction: MITF-M:HINT1:p-S207 KARS dimer + A(5')p4(5')A → HINT1 dimer:A(5')p4(5')A + MITF-M:p-S207 KARS dimer
Takes place in: nucleoplasm
Binding of AP4A (P(1),P(4)-bis(5'-adenosyl) tetraphosphate(4-)) to the MITF-M repressor HINT1 displaces HINT1, liberating MITF-M to play its role in transcriptional activations (Lee et al, 2004; Carmi-Levy et al, 2008; Genovese et al, 2009; Yannay-Cohen et al, 2009; Ofir-Birin et al, 2013; reviewed in Goding and Arnheiter, 2019).
Where:
  HINT1 dimer:A(5')p4(5')A = complex of HINT1 dimer, A(5')p4(5')A
  MITF-M:p-S207 KARS dimer = complex of MITF-M, p-S207 KARS dimer
References, PMID: 22647378, 19524539, 31123060, 14975237, 18644867, 23159739

Step 25: SNAI2 gene expression
Reaction: SNAI2 gene → SNAI2
Takes place in: nucleoplasm
SNAI2, also known as SLUG or SNAIL2, is a DNA-binding zinc finger transcriptional factor with roles in cellular differentiation, DNA damage repair, tumorigenesis and epithelial-mesenchymal transition (reviewed in Zhou et al, 2019). SNAI2 contributes to cell migration by repressing CDH1 (E-cadherin) (Poser et al, 2001; Li et al, 2001; Gupta et al, 2005; Bagnato et al, 2004; reviewed in Zhou et al, 2019). Changes in relative levels of E- and N-cadherin contribute to migration of neural crest cells during melanocyte differentiation, and also play a role during the development of melanoma (Li et al, 2001; Gupta et al, 2005; LaBonne et al, 2000; reviewed in Mort et al, 2015).
References, PMID: 11325858, 16142232, 25670789, 11323412, 10772801, 31792043
Leads to: step 26, step 28

Step 26: FOXD3 gene expression
Reaction: FOXD3 gene → FOXD3
Takes place in: nucleoplasm
Activators (+): ZIC1 | SNAI2 | PAX3 | SOX9
Negative regulators: HDAC1
FOXD3 is a negative regulator of melanocyte fate determination. FOXD3 is expressed in neural crest cells in a manner that depends on SNAIL2 and SOX9. SNAIL2 expression, in turn, depends on transcriptional regulation by neural border fate regulators ZIC1 and PAX3 (Plouhinec et al, 2014; Nitzan et al, 2013; Millet et al, 2013; Bae et al, 2014). These premigratory neural crest cells give rise to an early-migrating lineage that produces Schwann cell precursors and glial and neural cells and a later-migrating lineage that gives rise to the melanocytic lineage (reviewed in Mort et al, 2015; White and Zon, 2008).
Expression of FOXD3 is maintained in the early-departing, ventrally-migrating cell population that gives rise to neural tissue, Schwann cells and glia, but is repressed prior to the delamination and migration of later-departing cells that travel dorsolaterally and give rise to the melanocyte lineage. The mechanisms of FOXD3 repression are not worked out in detail, but repression in zebrafish depends on HDAC1 (Ignatius et al, 2008).
References, PMID: 24360908, 23615280, 23509273, 25670789, 24360906, 18786412, 18068699
Leads to: step 27

Step 27: FOXD3 binds PAX3
Reaction: FOXD3 + PAX3 → PAX3:FOXD3
Takes place in: nucleoplasm
FOXD3 is a transcription factor with a role in specifying cell fates in the neural crest (reviewed in Mort et al, 2015; Golson and Kaestner, 2016; Goding and Arnheiter, 2019). In a bipotent precursor that can give rise to both glial and melanocyte cell lineages, FOXD3 represses expression of microphthalmia-associated transcription factor (MITF), itself a key regulator of melanocyte cell fate (reviewed in Goding and Arnheiter, 2019).
FOXD3 contains DNA-binding motifs and can act as either a transcriptional activator or a transcriptional repressor in different contexts by direct binding to a cognate DNA element 5'-A[AT]T[AG]TTTGTTT-3' (Guo et al, 2002; reviewed in Mort et al, 2015). Consistent with this, in zebrafish models, FOXD3 has been demonstrated to bind directly to the promoter of the equivalent of MITF-M (in zebrafish called mitfa) and repress expression in the bipotent precursor and non-melanocytic lineages (Curran et al, 2009, Curran et al, 2010).
In contrast, direct binding of FOXD3 was not observed by electrophoretic mobility shift assays using nuclear extracts from B16-F10 mouse melanoma cells. Instead, in this system, FOXD3 appears to repress MITF gene expression by directly binding to the MITF-transcriptional activator PAX3 and inhibiting its interaction with PAX3 sites in the MITF-M promoter. Consistent with this, chicken GST-FOXD3 interacts directly with PAX3 as assessed with a pulldown assay with B16-F10 nuclear extract (Thomas and Erickson, 2009).
References, PMID: 27965437, 19403660, 25670789, 31123060, 20460180, 19527705, 11891324